mesaconyl-CoA (Homo sapiens): relations recorded in Recon X
Pathway Commons derived these pairs by rule from the database's reactions. Any PMIDs belong to those reactions, and may not test the pair.

mesaconyl-CoA is produced from (3S)-citramalyl-CoA(5-) [PMID 13783048]; coenzyme A(4-) [PMID 13783048]; mesaconate(2-) [PMID 13783048].
mesaconyl-CoA is used to produce (3S)-citramalyl-CoA(5-) [PMID 13783048]; ATP(4-) [PMID 13783048]; acetyl-CoA(4-) [PMID 13783048]; coenzyme A(4-) [PMID 13783048]; mesaconate(2-) [PMID 13783048]; pyruvate [PMID 13783048].
mesaconyl-CoA reacts with ADP [PMID 13783048]; hydrogenphosphate [PMID 13783048].